LMAN1-MCFD2 cargo receptor complex
Type: complex
Organism: Homo sapiens
Identifier: SIGNOR-C733
Members: MCFD2, LMAN1

Targets:
1. LMAN1-MCFD2 cargo receptor complex (complex) up-regulates Protein_translocation (phenotype). PMID 32356523